Ninjurin-1 (gene NINJ1, UniProt Q92982, HMDBP13748); also called Nerve injury-induced protein 1

Organism: Homo sapiens
Specific function: Homophilic transmembrane adhesion molecule involved in various processes such as inflammation, cell death, axonal growth, cell chemotaxis and angiogenesis (PubMed:8780658, PubMed:9261151, PubMed:33472215). Promotes cell adhesion by mediating homophilic interactions via its extracellular N-terminal adhesion motif (N-NAM) (PubMed:33028854). Involved in the progression of the inflammatory stress by promoting cell-to-cell interactions between immune cells and endothelial cells (PubMed:22162058, PubMed:26677008, PubMed:32147432). Involved in leukocyte migration during inflammation by promoting transendothelial migration of macrophages via homotypic binding (By similarity). Promotes the migration of monocytes across the brain endothelium to central nervous system inflammatory lesions (PubMed:22162058). Acts as a regulator of Toll-like receptor 4 (TLR4) signaling triggered by lipopolysaccharide (LPS) during systemic inflammation; directly binds LPS (PubMed:26677008). Acts as a mediator of both programmed and necrotic cell death (PubMed:33472215). Plays a key role in the induction of plasma membrane rupture during programmed and necrotic cell death: oligomerizes in response to death stimuli to mediate plasma membrane rupture (cytolysis), leading to release intracellular molecules named damage-associated molecular patterns (DAMPs) that propagate the inflammatory response (PubMed:33472215). Plays a role in nerve regeneration by promoting maturation of Schwann cells (PubMed:8780658, PubMed:9261151). Acts as a regulator of angiogenesis (PubMed:33028854). Promotes the formation of new vessels by mediating the interaction between capillary pericyte cells and endothelial cells (By similarity). Promotes osteoclasts development by enhancing the survival of prefusion osteoclasts (By similarity). Also involved in striated muscle growth and differentiation (By similarity).Secreted form generated by cleavage, which has chemotactic activity (By similarity). Acts as an anti-inflammatory mediator by promoting monocyte recruitment, thereby ameliorating atherosclerosis (PubMed:32883094).
Domains: Ninjurin (PF04923)

Associated metabolites
Lipopolysaccharide

Gene Ontology
Biological process: tissue regeneration; nervous system development; cell adhesion
Cellular component: integral to membrane

References
PMID 15489334, PMID 15164053, PMID 22814378, PMID 9465296, PMID 26677008, PMID 32883094, PMID 33472215, PMID 8780658, PMID 9261151, PMID 22162058, PMID 32147432, PMID 33028854